MIR331 (Homo sapiens): relations recorded in Comparative Toxicogenomics Database

MIR331 is affected by 4,4'-sulfonyldiphenol [PMID 31601247]; Resveratrol [PMID 23557933]; asbestos [PMID 21563230]; formaldehyde [PMID 21147603]; microcystin-LR [PMID 29518473]; ochratoxin A [PMID 30559759]; potassium bromate [PMID 30559759]; sodium arsenite [PMID 28972549, 32068019].